HOXC5: pathway-derived functional interactions
Reactome functional interaction network. Organism: Homo sapiens.

HOXC5 is acted on by [expression control] BCL11A, CTCF, EBF1, EP300, IRF4, MAX, MEF2A, MEF2C, NANOG, PAX5, POU5F1, RAD21, SPI1, SRF, TCF12, ZEB1.